Rapid Diversification of Cell Signaling Phenotypes by Modular Domain Recombination
Rapid Diversification of Cell Signaling Phenotypes by Modular Domain Recombination. Sergio G. Peisajovich, et al. Science. 2010 Apr 16;328(5976):368-372. PMC2975375, F1

A, the yeast mating pathway is activated by binding of the mating pheromone (α-factor) to the membrane receptor Ste2 (in “a” cells, or Ste3 in “α” cells), which causes the dissociation of the G protein alpha subunit (GpaI) from the G beta (Ste4) and gamma (Ste18) complex (, ). The scaffold protein Ste5 is then recruited to the membrane-localized Ste4, bringing along the MAPKKK Ste11, MAPKK Ste7 and MAPK Fus3. In addition, Ste11 interacts with the bridging protein Ste50, which by binding to the small GTPase Cdc42, positions Ste11 near its upstream activator, the PAK kinase Ste20 (). Activated Ste11 phosphorylates Ste7, which in turn phosphorylates Fus3. The activated MAPK translocates to the nucleus where it phosphorylates a number of transcription factors, leading to changes in gene transcription, cell cycle progression and cell morphology and culminating in the fusion between “a” and “α” cells. B, domain architecture of the yeast mating signaling pathway components. Regulatory domains are shown in green, catalytic domains are shown in orange. Fully annotated domain maps are given in . C, domain recombination library: recombination junctions are depicted as white circles, all possible recombinations are shown as red connecting lines. D, possible evolutionary events analyzed in this work. Gene duplication, domain duplication, domain recombination and co-expression of two duplicated domains.

Possible Homo sapiens genes, matched automatically to the figure's text: MAP2K6, MAP2K3, MAPK10, MAP2K5, GNG7, GNB2, GNB3, MAPK9, GNB1, CDC42, GNB5, MAPK12, GNG2, GNB4, GNG13, PBRM1, STK24, MAPK11, MAPK14, MAPK1, MAPK8, MAPK3, GNG10, GNGT1, MAPK13, MAP2K4, GNG12, GNG3, MAP2K7, GNGT2, GNG5, GYPA, GNG11, GNG4, GNG8
